Reaction: Ferredoxin (oxidized form 4:2) + NADPH = Ferredoxin (reduced form 4:2) + NADP(+)
Not balanced or not checked.
Compounds:
- Ferredoxin (oxidized form 4:2) (MNXM145541; biggM:fdxo_42)
- NADPH (MNXM738702; chebi:57783), C21H26N7O17P3, charge -4, SMILES NC(=O)C1=CN([C@@H]2O[C@H](COP(=O)([O-])OP(=O)([O-])OC[C@H]3O[C@@H](N4C=NC5=C4N=CN=C5N)[C@H](OP(=O)([O-])[O-])[C@@H]3O)[C@@H](O)[C@H]2O)C=CC1
- Ferredoxin (reduced form 4:2) (MNXM145542; biggM:fdxr_42)
- NADP(+) (MNXM5; chebi:58349), C21H25N7O17P3, charge -3, SMILES NC(=O)C1=CC=C[N+]([C@@H]2O[C@H](COP(=O)([O-])OP(=O)([O-])OC[C@H]3O[C@@H](N4C=NC5=C4N=CN=C5N)[C@H](OP(=O)([O-])[O-])[C@@H]3O)[C@@H](O)[C@H]2O)=C1

The same reaction in each source database:
- BiGG: Nicotinamide adenine dinucleotide phosphate - reduced + Ferredoxin (oxidized form 4:2) = H+ + Nicotinamide adenine dinucleotide phosphate + Ferredoxin (reduced form 4:2)

Names: Ferredoxin oxidoreductase

Source identifiers: BiGG FRDO5r
MetaNetX MNXR157472
